EIF2B5: pathway-derived functional interactions
Reactome functional interaction network. Organism: Homo sapiens.

- EIF2B5 acts on [catalysis, same complex, shared input] EIF2S1, EIF2S2, EIF2S3.
- EIF2B5 acts on and is acted on by [catalysis, same complex, shared input] EIF2B1, EIF2B2, EIF2B3, EIF2B4.
- EIF2B5 is acted on by [expression control] FOXA1, GATA3.